# Propane-2-thiol
KEGG compound C08391
Also called: Isopropyl mercaptan; 2-Propanethiol

Properties:
* Formula: C3H8S
* Exact mass: 76.0347
* Mol weight: 76.16

Cross-references:
* CAS: 75-33-2
* PubChem: 10587
* ChEBI: 8474
* KNApSAcK: C00001268
* J-GLOBAL: J2.390F
